# galactosylceramidase
KEGG ortholog K01202
Symbol: GALC
EC: 3.2.1.46

[Reactions catalysed]
* Galactosylceramide + H2O <=> D-Galactose + N-Acylsphingosine (R03617)
* Psychosine + H2O <=> D-Galactose + Sphingosine (R13179)

[Pathways]
* Sphingolipid metabolism (map00600)
* Metabolic pathways (map01100)
* Lysosome (map04142)

[Diseases]
* Krabbe disease (H00135)
* Sphingolipidosis (H00423)

[Functional classification]
* Enzymes > 3. Hydrolases > 3.2  Glycosylases > 3.2.1  Glycosidases, i.e. enzymes that hydrolyse O- and S-glycosyl compounds > 3.2.1.46  galactosylceramidase

[Genes in model organisms]
* Homo sapiens (human): GALC
* Mus musculus (house mouse): Galc
* Caenorhabditis elegans (nematode): C29E4.10
* Rattus norvegicus (rat): Galc
* Danio rerio (zebrafish): galcb, galca

[Cross-references]
* GO: 0004336
* CAZy: GH59

[References]
* Chen YQ et al. Cloning and expression of cDNA encoding human galactocerebrosidase, the enzyme deficient in globoid cell leukodystrophy. Hum Mol Genet 2:1841-5 (1993) PMID:8281145
